MNXR188868: Beta-galactoside alpha-2,3-sialyltransferase

Reaction: CMP (MNXM1103302) + a ganglioside GP1calpha (d18:1(4E)) (MNXM162653) = CMP-N-acetyl-beta-neuraminate (MNXM1103953) + a ganglioside GQ1c (d18:1(4E)) (MNXM9260)
Not balanced or not checked.
Compounds:
- CMP (MNXM1103302; chebi:60377), C9H12N3O8P, charge -2, SMILES NC1=NC(=O)N([C@@H]2O[C@H](COP(=O)([O-])[O-])[C@@H](O)[C@H]2O)C=C1
- a ganglioside GP1calpha (d18:1(4E)) (MNXM162653; chebi:87802), C100H159N7O63*, charge -5, SMILES [*]C(=O)N[C@@H](CO[C@@H]1O[C@H](CO)[C@@H](O[C@@H]2O[C@H](CO)[C@H](O[C@@H]3O[C@H](CO[C@]4(C(=O)[O-])C[C@H](O)[C@@H](NC(C)=O)[C@H]([C@H](O)[C@H](O)CO)O4)[C@H](O)[C@H](O[C@@H]4O[C@H](CO)[C@H](O)[C@H](O[C@]5(C(=O)[O-])C[C@H](O)[C@@H](NC(C)=O)[C@H]([C@H](O)[C@H](O)CO)O5)[C@H]4O)[C@H]3NC(C)=O)[C@H](O[C@]3(C(=O)[O-])C[C@H](O)[C@@H](NC(C)=O)[C@H]([C@H](O)[C@@H](CO)O[C@]4(C(=O)[O-])C[C@H](O)[C@@H](NC(C)=O)[C@H]([C@H](O)[C@@H](CO)O[C@]5(C(=O)[O-])C[C@H](O)[C@@H](NC(C)=O)[C@H]([C@H](O)[C@H](O)CO)O5)O4)O3)[C@H]2O)[C@H](O)[C@H]1O)[C@H](O)/C=C/CCCCCCCCCCCCC
- CMP-N-acetyl-beta-neuraminate (MNXM1103953; chebi:57812), C20H29N4O16P, charge -2, SMILES CC(=O)N[C@H]1[C@H]([C@H](O)[C@H](O)CO)O[C@](OP(=O)([O-])OC[C@H]2O[C@@H](N3C=CC(N)=NC3=O)[C@H](O)[C@@H]2O)(C(=O)[O-])C[C@@H]1O
- a ganglioside GQ1c (d18:1(4E)) (MNXM9260; chebi:87791), C89H143N6O55*, charge -4, SMILES [*]C(=O)N[C@@H](CO[C@@H]1O[C@H](CO)[C@@H](O[C@@H]2O[C@H](CO)[C@H](O[C@@H]3O[C@H](CO)[C@H](O)[C@H](O[C@@H]4O[C@H](CO)[C@H](O)[C@H](O[C@]5(C(=O)[O-])C[C@H](O)[C@@H](NC(C)=O)[C@H]([C@H](O)[C@H](O)CO)O5)[C@H]4O)[C@H]3NC(C)=O)[C@H](O[C@]3(C(=O)[O-])C[C@H](O)[C@@H](NC(C)=O)[C@H]([C@H](O)[C@@H](CO)O[C@]4(C(=O)[O-])C[C@H](O)[C@@H](NC(C)=O)[C@H]([C@H](O)[C@@H](CO)O[C@]5(C(=O)[O-])C[C@H](O)[C@@H](NC(C)=O)[C@H]([C@H](O)[C@H](O)CO)O5)O4)O3)[C@H]2O)[C@H](O)[C@H]1O)[C@H](O)/C=C/CCCCCCCCCCCCC

The same reaction in each source database:
- BiGG ST8SIA55g_cho (Beta-galactoside alpha-2,3-sialyltransferase): H+ + CMP C9H12N3O8P + GP1c alpha = CMP-N-acetylneuraminate + GQ1c
- Rhea 47604: a ganglioside GQ1c (d18:1(4E)) + CMP-N-acetyl-beta-neuraminate = a ganglioside GP1calpha (d18:1(4E)) + CMP + H(+)
